# MLKL
Organism: Homo sapiens
Identifier: Q8NB16
Protein name: Mixed lineage kinase domain-like protein

Regulation collected from pathway and interaction resources:
1. RIPK3 (Receptor-interacting serine/threonine-protein kinase 3) activates MLKL [HINT, InnateDB, IntAct, KEGG, PhosphoSite, REACH, RLIMS-P, SIGNOR, Sparser, iPTMnet; PMID 22265413, 22265414, 24316671, 34811356, 23612963, 24703947, 26184911, 30029665, 34689152, 24012422, 24434512, 24901049, 25493335, 26024392, 26866270, 26967968, 27826146, 27832137, 27941671, 27959630, 28126382, 28807105, 29026104, 29066276, 29484439, 29598451, 30050058, 30140326, 30541583, 31164887, 31285421, 31766571, 31779177, 32457484, 32522477, 33392484, 33503908]
2. AXL (Tyrosine-protein kinase receptor UFO) activates MLKL [PhosphoSite, SIGNOR; PMID 31230815]
3. MERTK (Tyrosine-protein kinase Mer) activates MLKL [PhosphoSite, SIGNOR; PMID 31230815]
4. TYRO3 (Tyrosine-protein kinase receptor TYRO3) activates MLKL [PhosphoSite, SIGNOR; PMID 31230815]
5. Signalling regulators without a cited paper, each activates MLKL: ERBIN, HSP90AA1, TMPO [KEGG]
6. AR (Androgen receptor) regulates transcription of MLKL [HTRIdb; PMID 20610535]
7. FOXP3 (Forkhead box protein P3) regulates transcription of MLKL [HTRIdb; PMID 20554955]
8. Phosphorylation at Thr357 by RIPK3 [PhosphoSite, REACH, RLIMS-P, SIGNOR, Sparser; PMID 22265413, 24012422, 24434512, 24703947, 25493335, 26184911, 26866270, 27941671, 27959630, 28126382, 29066276, 29484439, 29598451, 30050058, 30140326, 30541583, 31164887, 31285421, 31766571, 32457484, 33392484, 34811356]
9. Phosphorylation at Ser358 by RIPK3 [PhosphoSite, REACH, RLIMS-P, SIGNOR, Sparser; PMID 24012422, 24434512, 24901049, 25493335, 26024392, 26184911, 26967968, 27826146, 27832137, 27941671, 27959630, 28126382, 28807105, 29026104, 29066276, 29484439, 29598451, 30050058, 30140326, 30541583, 31164887, 31766571, 31779177, 32457484, 32522477, 33392484, 33503908, 34811356]
10. Phosphorylation at Ser360 by RIPK3 [SIGNOR; PMID 24012422]
11. Phosphorylation at Tyr376 by MERTK [PhosphoSite, SIGNOR; PMID 31230815]; TYRO3 [PhosphoSite, SIGNOR; PMID 31230815]; AXL [PhosphoSite, SIGNOR; PMID 31230815]

Intercellular roles and location: intracellular, plasma membrane, receptor